Schematic overview of various ferredoxin (ptFd) and ferredoxin-NADP+ reductase (ptFNR)-dependent metabolic pathways in the apicoplast
The ferredoxin redox system - an essential electron distributing hub in the apicoplast of Apicomplexa. Ojo-Ajogu Akuh, et al. Trends Parasitol. :S1471-4922(22)00179-9. PMC9481715, F1

ptFd reduction is catalyzed by NADPH-dependent enzyme ptFNR and could donate electrons (e−) to four other FeS- proteins, and probably to early steps of FeS synthesis itself. The NADP transhydrogenase (NTH) is suggested to provide NADPH for ptFd reduction by ptFNR. The SUF FeS synthesis pathway uses a cysteine desulfurase to mobilize sulfur from the available cysteine pool and transfer it to the scaffold protein complex with the aid of a relay protein. FeS cofactors formed on the scaffold complex are transferred to target proteins (light red) by the carrier proteins. Two proteins, IspG and IspH, that receive electrons from ptFd are the last two enzymes of the essential MEP pathway. The glycolytic metabolites pyruvate (Pyr) and glyceraldehyde-3 phosphate (GA3P) are substrates for the MEP pathway and thought to be imported by apicoplast transporters. In seven subsequent enzymatic reactions the substrates are converted into IPP and DMAPP. DXPR is the target of Fosmidomycin (Fos). Other ptFd/FNR-dependent proteins are LipA (lipoate synthase) of the lipoate synthesis pathway and MiaB (tRNA-i6A37 methylthiotransferase) responsible for ms2i6A (2-methylthiol-N6-isopentenyl adenosine) tRNA modification. DOXP, 1-deoxy-D-xylulose 5-phosphate; DXPR, DOXP-reductoisomerase; IspD, 2C-Methyl-D-erythritol 4-Phosphate Cytidyltransferase; IspE, 4-diphosphocytidyl-2C-methyl-D-erythritol kinase; IspF, 2C-methyl-D-erythritol-2,4-cyclodiphosphate synthase; IspG, hydroxylmethylbutenyl diphosphate (HMBPP) synthase; IspH, HMBPP reductase; DMAPP, dimethylallyl pyrophosphate; IPP, isopentenyl pyrophosphate; Cys, cysteine; Ala, alanine; Fe, iron; i6A, N6-isopentenyl adenosine; MiaA, tRNA isopentenyltransferase; ms2i6A, 2-methylthiol-N6-isopentenyl adenosine; C8:ACP, octanoyl acyl carrier protein; FASII, type II fatty acid synthesis pathway; LipB, lipoate (octanoyl)transferase; PDH, pyruvate dehydrogenase; Ac-CoA, acetyl CoA. Figure created with BioRender.com.
